Target: PPP2R5D
Organism: Homo sapiens
Identifier: Q14738
Protein name: Serine/threonine-protein phosphatase 2A 56 kDa regulatory subunit delta isoform

Regulation collected from pathway and interaction resources:
- PRKACA (cAMP-dependent protein kinase catalytic subunit alpha) activates PPP2R5D [HPRD, Kinexus, PhosphoSite, SIGNOR, iPTMnet, phosphoELM; PMID 17110335, 9688562, 29294329, 17301223]
- ATM (Serine-protein kinase ATM) activates PPP2R5D [SIGNOR, SPIKE; PMID 21460856, 17525332]
- CHEK1 (Serine/threonine-protein kinase Chk1) acts on PPP2R5D [Kinexus, PhosphoSite, iPTMnet; PMID 17110335, 9688562]
- NEK1 (Serine/threonine-protein kinase Nek1) acts on PPP2R5D [InnateDB, PhosphoPoint, SPIKE; PMID 14690447, 17145710]
- Signalling regulators without a cited paper, each activates PPP2R5D: BUB1, CAMK4, CLK1, CLK3, MARK3, PKN1, PNCK, RPS6KA5 [PhosphoNetworks, Wang]; DVL1, PRKACB, PRKACG, PRKAR1A, PRKAR1B, PRKAR2A, PRKAR2B, RPS6KA2, SNCA, TGFB1, TGFB2, TGFB3, TGFBR1, TGFBR2, WNK1 [Wang]
- Signalling regulators without a cited paper, each inhibits PPP2R5D: MTOR, NKD1, PPP1R1B [Wang]
- AR (Androgen receptor) regulates transcription of PPP2R5D [DoRothEA-reviews, DoRothEA confidence A; PMID 17721441]
- Small molecules without a cited paper, each acts on PPP2R5D: 3385, 41867 [CancerDrugsDB]
- Phosphorylation at Ser60 by PRKACA [KEA, PhosphoSite; PMID 17110335]; CHEK1 [KEA, PhosphoSite; PMID 17110335]
- Phosphorylation at Ser75 by PRKACA [KEA, PhosphoSite; PMID 9688562]
- Phosphorylation at Ser573 by PRKACA [HPRD, KEA, PhosphoSite, SIGNOR, phosphoELM; PMID 9688562, 17301223]
- Binding partners, no direction known: CDC25C [HINT, SPIKE; PMID 17110335, 18056802, 17145710]; CHEK2 [HPRD, Lit-BM-17; PMID 15380617]; PPFIA1 [HINT, HPRD, InnateDB, IntAct, SPIKE; PMID 26496610, 16189514, 29892012, 16713569]; PPP2CA [HINT, Wang; PMID 18782753, 19156129, 26496610, 27880917, 28330616, 35271311, 38150499]; PPP2CB [HINT, Wang; PMID 26496610, 27880917, 33961781, 35271311]; PPP2R1A [HINT, HuRI, IntAct, Lit-BM-17, Wang; PMID 18782753, 23555304, 26496610, 28330616, 33961781, 38150499, 32296183, 19156129, 19293187, 23443559, 27173435]; PPP2R1B [HINT, HPRD, IntAct, Lit-BM-17, Wang; PMID 17540176, 23555304, 26496610, 16541025, 8703017]; PPP2R5A [SPIKE, Wang; PMID 17145710]; PPP4C [HINT, HPRD; PMID 18715871, 27880917, 33961781]; SGO1 [HINT, HPRD, IntAct, SPIKE, Wang; PMID 16541025, 21666598, 33961781, 16541024, 17145710]; SGO2 [HINT, SPIKE; PMID 16541025, 21666598, 17145710]

Intercellular roles and location: intracellular